Caption: Neurohormonal and neurochemical pathways of the heart–brain axis induced by sympathetic and parasympathetic activation; (PNS): parasympathetic nervous system; (SNS): sympathetic nervous system; (RAS): renin–angiotensin system; (HPA): hypothalamic–pituitary–adrenal; (SAM) sympathetic–adrenal–medullary; (NO): nitric oxide; (CoQ10): coenzyme Q10; (ACh): acetylcholine; (NE): norepinephrine
Paper: The Heart–Brain Axis in the Artificial Intelligence Era: Integrating Old and New Insights Towards New Targeting and Innovative Neuro- and Cardio-Therapeutics. Andreas Palantzas, et al. Int J Mol Sci. 2025 Sep;26(17). PMC12428492, F5
Pathway figure: Heart–Brain Axis in the Artificial Intelligence Era: Integrating Old and New Insights Towards New Targeting and Innovative Neuro- and Cardio-Therapeutics
